Carotenoids
Drosophila melanogaster, Comparative Toxicogenomics Database, MeSH D002338

Interactions in context:
- NINAD protein results in increased uptake of Carotenoids (PMID 17452532)
